# Cycrimine Drug Metabolism Action Pathway (SMP0143374, PW145042)

Organism: Homo sapiens
Category: Metabolite Pathway / Drug Action

## Compounds and other labels in the diagram
Cycrimine